Schematic models for D2R signaling in mPFC SC-projecting projecting L5 pyramidal neurons
Dopamine D2 Receptors Modulate Pyramidal Neurons in Mouse Medial Prefrontal Cortex through a Stimulatory G-Protein Pathway. Sarah E. Robinson, et al. J Neurosci. 2017 Oct 18;37(42):10063-10073. PMC5647767, F7

Schematic models for D2R signaling in mPFC SC-projecting projecting L5 pyramidal neurons. A, Schematic of the canonical D2R signaling cascade acting via Gi to inhibit cAMP/PKA activity. B, Schematic of the new model showing how D2R signaling might act via Gs- or a Gs-like pathway to stimulate cAMP/PKA and thereby elicit an ADP. C, Summary of how various experimental manipulations we tested affected the quinpirole-induced ADP.
